ophiobolin F synthase
EC 4.2.3.145
Class: Lyases > Carbon-oxygen lyases > Acting on phosphates
Systematic name: (2E,6E,10E,14E)-geranylfarnesyl-diphosphate diphosphate-lyase (cyclizing, ophiobolin-F-forming)

## Reaction
(2E,6E,10E,14E)-geranylfarnesyl diphosphate + H2O = ophiobolin F + diphosphate

## Reactions in KEGG
all-trans-Pentaprenyl diphosphate + H2O <=> Ophiobolin F + Diphosphate (R10762)

## Substrates
(2E,6E,10E,14E)-geranylfarnesyl diphosphate; H2O

## Products
ophiobolin F; diphosphate

## Comment
Isolated from the fungus Aspergillus clavatus. The product is a sesterterpenoid (C25 terpenoid).

## Orthologs
ophiobolin F synthase (ACOS, K18685)

## History
EC 4.2.3.145 created 2014

## References
Chiba R et al. Identification of ophiobolin F synthase by a genome mining approach: a sesterterpene synthase from Aspergillus clavatus. Org Lett 15:594-7 (2013) PMID:23324037
